# 7,12-Decaketide intermediate 1 <=> Decaketide tricyclic intermediate
KEGG reaction R09350

## Equation
7,12-Decaketide intermediate 1 <=> Decaketide tricyclic intermediate

## Compounds
- 7,12-Decaketide intermediate 1 (C18336, C20H19O9SR)
- Decaketide tricyclic intermediate (C18709, C20H16O8)

## Substrate-product pairs
- 7,12-Decaketide intermediate 1 / Decaketide tricyclic intermediate (RC02517)

## Pathways
- Biosynthesis of type II polyketide products (map01057)
- Metabolic pathways (map01100)
- Biosynthesis of secondary metabolites (map01110)

## Modules
- Type II polyketide backbone biosynthesis, acyl-CoA + malonyl-CoA => polyketide (M00778)

## Orthologs
- cyclase (oxyN, snoaM, K14250)

## Comment
- cyclase, mtmY
